Organism: Mus musculus
Source: miRTarBase
Content: experimentally tested microRNA to target interactions; genes are those of the organism named

Weak evidence from HITS-CLIP, PMID 21258322 (18):
2310030G06Rik Arvcf Azi2 Dennd5b Ftsj1 Gabpb2 Gata5 Kcnk6 Rragd Rs1 Six4 Spib Tacc1 Tox4 Ubac1 Ube2n Xpo7 Zfp994

Weak evidence from HITS-CLIP, PMID 23142080 (1):
- Fgl2 (fibrinogen-like protein 2)

Weak evidence from HITS-CLIP, PMID 25083871 (1):
Ehd4

microRNA: mmu-miR-1928
